A biochemical reaction

Equation:
L-Cysteine-S-conjugate + H2O <=> Aryl thiol + Ammonia + Pyruvate

Compounds:
H2O (C00001, H2O)
Ammonia (C00014, NH3)
Pyruvate (C00022, C3H4O3)
Aryl thiol (C01336, HSR)
L-Cysteine-S-conjugate (C02882, C3H6NO2SR)

Substrate-product pairs:
Pyruvate / L-Cysteine-S-conjugate (RC00488)
Aryl thiol / L-Cysteine-S-conjugate (RC00815)

This reaction is L-cysteine-S-conjugate aryl-thiol-lyase (deaminating; pyruvate-forming).
KEGG reaction R03528

Enzymes:
cysteine-S-conjugate beta-lyase (EC 4.4.1.13)

Cross-references:
RHEA: 18124

References:
Tateishi M et al. Cysteine conjugate beta-lyase in rat liver. A novel enzyme catalyzing formation of thiol-containing metabolites of drugs. J Biol Chem 253:8854-9 (1978) PMID:721818
